Gabrr1, Gabrr2, App, Ajap1, Pianp, Mapk8ip1, Clstn1, Clstn3 mouse PMID:30902970
GO-CAM causal activity model. Organism: Mus musculus.
Gene products: Ajap1, App, Clstn1, Clstn3, Gabrr1, Gabrr2, Mapk8ip1, Pianp

Activities:
1. activity of App [mutant phenotype: PMID 30902970]
   occurs in: axon [PMID 30902970]
   is causally upstream of or within gene expression [mutant phenotype: PMID 30902970]
2. activity of App [mutant phenotype: PMID 30902970]
   is causally upstream of or within negative regulation of presynapse assembly [mutant phenotype: PMID 30902970]
3. activity of App [direct assay: PMID 30902970]
   occurs in: intracellular vesicle [PMID 30902970]
4. activity of Gabrr1 [direct assay: PMID 30902970]
   occurs in: intracellular vesicle [PMID 30902970]
5. activity of Gabrr2 [direct assay: PMID 30902970]
   occurs in: intracellular vesicle [PMID 30902970]
6. activity of App [direct assay: PMID 30902970]
   occurs in: cell surface [PMID 30902970]
7. protein binding, enabled by Gabrr1 [physical interaction: PMID 30902970]
8. protein binding, enabled by Gabrr2 [physical interaction: PMID 30902970]
9. protein domain specific binding, enabled by Ajap1 [direct assay: PMID 30902970]
10. protein domain specific binding, enabled by App [direct assay: PMID 30902970]
11. protein domain specific binding, enabled by Pianp [direct assay: PMID 30902970]
12. protein binding, enabled by App [physical interaction: PMID 30902970]
13. protein binding, enabled by Mapk8ip1 [physical interaction: PMID 30902970]
14. protein binding, enabled by Clstn1 [physical interaction: PMID 30902970]
15. protein binding, enabled by Clstn3 [physical interaction: PMID 30902970]